L-Fucose Utilization in Methanococcus maripaludis
Subsystem of Richards2016 - Genome-scale metabolic reconstruction of Methanococcus maripaludis (iMR539) (BioModels BIOMD0000001099), a genome-scale metabolic model of Methanococcus maripaludis. It holds 1 reaction and 1 gene.

- L-Fuculose1-phosphate ⇌ Glycerone-phosphate + L-Lactaldehyde in the cytosol. L-Fuculose-1-phosphate lactaldehyde-lyase (EC 4.1.2.17), encoded by MMP1187.